Escherichia coli serotype O:9a O antigen biosynthesis (MetaCyc pathway; reactions matched in BKMS-react)

- UDP-N-acetylglucosamine-undecaprenyl-phosphate N-acetylglucosaminephosphotransferase (EC 2.7.8.33) [Escherichia coli K-12 wecA; Bacillus subtilis subsp. subtilis str. 168 tagO]: UDP-N-acetyl-alpha-D-glucosamine + ditrans,octacis-undecaprenyl phosphate = UMP + N-acetyl-alpha-D-glucosaminyl-diphospho-ditrans,octacis-undecaprenol
   note: natural substrates
   ids: KEGG R08856; MetaCyc GLCNACPTRANS-RXN; BRENDA BR49478
- N-acetyl-alpha-D-glucosaminyl-diphospho-ditrans,octacis-undecaprenol 3-alpha-mannosyltransferase (EC 2.4.1.348): GDP-alpha-D-mannose + N-acetyl-alpha-D-glucosaminyl-diphospho-ditrans,octacis-undecaprenol = GDP + alpha-D-mannosyl-(1->3)-N-acetyl-alpha-D-glucosaminyl-diphospho-ditrans,octacis-undecaprenol
   note: natural substrates
   ids: MetaCyc RXN-18771; BRENDA BR52254
- mannosyl-N-acetyl-alpha-D-glucosaminyl-diphospho-ditrans,octacis-undecaprenol 3-alpha-mannosyltransferase (EC 2.4.1.349): GDP-alpha-D-mannose + alpha-D-Man-(1rarr3)-alpha-D-GlcNAc-PP-undecaprenol = alpha-D-Man-(1rarr3)-alpha-D-Man-(1rarr3)-alpha-D-GlcNAc-PP-Und + GDP + H+
   note: natural substrates
   ids: MetaCyc RXN-18772
- mannosyl-N-acetyl-alpha-D-glucosaminyl-diphospho-ditrans,octacis-undecaprenol 3-alpha-mannosyltransferase (EC 2.4.1.349): GDP-alpha-D-mannose + alpha-D-Man-(1rarr3)-alpha-D-Man-(1rarr3)-alpha-D-GlcNAc-PP-Und = alpha-D-Man-(1rarr3)-alpha-D-Man-(1rarr3)-alpha-D-Man-(1rarr3)-alpha-D-GlcNAc-PP-Und + GDP + H+
   note: natural substrates
   ids: MetaCyc RXN-18773
- polymannosyl GlcNAc-diphospho-ditrans,octacis-undecaprenol 2,3-alpha-mannosylpolymerase (EC 2.4.1.371): GDP-alpha-D-mannose + alpha-D-Man-(1rarr3)-alpha-D-Man-(1rarr3)-alpha-D-Man-(1rarr3)-alpha-D-GlcNAc-PP-Und = alpha-D-Man-(1rarr3)-alpha-D-Man-(1rarr3)-alpha-D-Man-(1rarr2)-alpha-D-Man-(1rarr3)-alpha-D-Man-(1rarr3)-alpha-D-Man-(1rarr3)-alpha-Man-(1rarr3)-alpha-D-GlcNAc-PP-Und + GDP + H+
   note: natural substrates
   ids: MetaCyc RXN-18774
- polymannosyl GlcNAc-diphospho-ditrans,octacis-undecaprenol 2,3-alpha-mannosylpolymerase (EC 2.4.1.371): GDP-alpha-D-mannose + alpha-D-Man-(1rarr3)-alpha-D-Man-(1rarr3)-alpha-D-Man-(1rarr2)-alpha-D-Man-(1rarr3)-alpha-D-Man-(1rarr3)-alpha-D-Man-(1rarr3)-alpha-Man-(1rarr3)-alpha-D-GlcNAc-PP-Und = [alpha-D-Man-(1rarr3)-alpha-D-Man-(1rarr3)-alpha-D-Man-(1rarr2)-alpha-D-Man-(1rarr2)]n-alpha-D-Man-(1rarr3)-alpha-D-Man-(1rarr3)-alpha-D-Man-(1rarr3)-alpha-D-GlcNAc-PP-Und + GDP + H+
   note: natural substrates, polymer
   ids: MetaCyc RXN-18775
- polymannosyl GlcNAc-diphospho-ditrans,octacis-undecaprenol 2,3-alpha-mannosylpolymerase (EC 2.4.1.371): GDP-alpha-D-mannose + [alpha-D-Man-(1rarr3)-alpha-D-Man-(1rarr3)-alpha-D-Man-(1rarr2)-alpha-D-Man-(1rarr2)]n-alpha-D-Man-(1rarr3)-alpha-D-Man-(1rarr3)-alpha-D-Man-(1rarr3)-alpha-D-GlcNAc-PP-Und = alpha-D-Man-(1rarr2)-alpha-D-Man-(1rarr2)-[alpha-D-Man-(1rarr3)-alpha-D-Man-(1rarr3)-alpha-D-Man-(1rarr2)-alpha-D-Man-(1rarr2)]n-alpha-D-Man-(1rarr3)-alpha-D-Man-(1rarr3)-alpha-D-Man-(1rarr3)-alpha-D-GlcNAc-PP-Und + GDP + H+
   note: natural substrates, polymer
   ids: MetaCyc RXN-18776
- 3-O-phospho-polymannosyl GlcNAc-diphospho-ditrans,octacis-undecaprenol 3-phospho-methyltransferase (EC 2.1.1.294): S-adenosyl-L-methionine + 3-O-phospho-alpha-D-Man-(1rarr2)-alpha-D-Man-(1rarr2)-alpha-D-Man-(1rarr3)-alpha-D-Man-(1rarr3)-[alpha-D-Man-(1rarr2)-alpha-D-Man-(1rarr2)-alpha-D-Man-(1rarr3)-alpha-D-Man-(1rarr3)]n-alpha-D-Man-(1rarr3)-alpha-D-Man-(1rarr3)-alpha-D-GlcNAc-PP-Und = S-adenosyl-L-homocysteine + Escherichia coli serotype O:9a O antigen
   note: natural substrates, polymer, protein
   ids: MetaCyc RXN-14705
- polymannosyl GlcNAc-diphospho-ditrans,octacis-undecaprenol kinase (EC 2.7.1.181): ATP + alpha-D-Man-(1rarr2)-alpha-D-Man-(1rarr2)-[alpha-D-Man-(1rarr3)-alpha-D-Man-(1rarr3)-alpha-D-Man-(1rarr2)-alpha-D-Man-(1rarr2)]n-alpha-D-Man-(1rarr3)-alpha-D-Man-(1rarr3)-alpha-D-Man-(1rarr3)-alpha-D-GlcNAc-PP-Und = ADP + 3-O-phospho-alpha-D-Man-(1rarr2)-alpha-D-Man-(1rarr2)-alpha-D-Man-(1rarr3)-alpha-D-Man-(1rarr3)-[alpha-D-Man-(1rarr2)-alpha-D-Man-(1rarr2)-alpha-D-Man-(1rarr3)-alpha-D-Man-(1rarr3)]n-alpha-D-Man-(1rarr3)-alpha-D-Man-(1rarr3)-alpha-D-GlcNAc-PP-Und + H+
   note: natural substrates, polymer
   ids: MetaCyc RXN-14706
-  (EC 7.5.2): ATP + Escherichia coli serotype O:9a O antigen + H2O = ADP + phosphate + Escherichia coli serotype O:9a O antigen + H+
   note: natural substrates, protein
   ids: MetaCyc RXN-22100
Gene names in square brackets are Swiss-Prot proteins with that EC number.